17-desoxyestradiol
organism not stated, Comparative Toxicogenomics Database, MeSH C035702

17-desoxyestradiol binds to protein:
- AR (PMID 25349334)
